FAS (CD95) signaling pathway
Source: NCI Pathway Interaction Database, through Pathway Commons. Organism: Homo sapiens.
Pathway Commons derived these pairs by rule from the database's reactions. Any PMIDs belong to those reactions, and may not test the pair.

Network:
Ceramide affects MAPK10, MAPK9 [PMID 8878481, 9362518, 10318845, 10748139, 11279271, 11389443 and 19 more]; MAPK8 [PMID 8702918, 8878481, 9362518, 10318845, 10748139, 10962008 and 21 more].
Ca ++ affects MAP2K6 [PMID 8663074, 8974401, 9362518, 9564042, 9639556, 9774977 and 13 more].
GTP affects MAPK10 [PMID 8878481, 9362518, 10318845, 10748139, 11279271, 11389443 and 19 more]; MAPK11 [PMID 7592586, 8636072, 8798750, 9169478, 9362518, 10066828 and 13 more]; MAPK14 [PMID 7592586, 7693711, 7839144, 7914033, 7997261, 8622669 and 35 more]; MAPK8 [PMID 7600581, 7600582, 7652575, 8805275, 8878481, 8910292 and 43 more]; MAPK9 [PMID 8878481, 9362518, 10318845, 10748139, 11279271, 11389443 and 20 more].
BAD changes the state of CASP3 [PMID 9765224, 14673001, 15470142, 15936998, 16440330, 16890224 and 1 more].
BIRC2 changes the state of CASP8 [PMID 8681376, 8681377, 9184224, 9311998, 10783243, 10894160 and 12 more]; CFLAR [PMID 8681377, 9184224, 10894163, 11279218, 11739735, 12110583 and 1 more]; FADD, FAS, FASLG [PMID 7538908, 8521815, 8681377, 9184224, 10894163, 11101870 and 4 more]; RIPK1 [PMID 7538908, 8521815, 10421793, 11101870, 11479302, 11734559 and 81 more].
BIRC3 changes the state of CASP8 [PMID 8681376, 8681377, 9184224, 9311998, 10783243, 10894160 and 12 more]; CFLAR [PMID 8681377, 9184224, 10894163, 11279218, 11739735, 12110583 and 1 more]; FADD [PMID 7538908, 8521815, 8681376, 8681377, 9184224, 10894163 and 5 more]; FAS, FASLG [PMID 7538908, 8521815, 8681377, 9184224, 10894163, 11101870 and 4 more]; RIPK1 [PMID 7538908, 8521815, 10421793, 11101870, 11479302, 11734559 and 81 more].
CASP3 changes the state of MAP3K1 [PMID 9528810, 9576928]; RFC1 [PMID 9351817].
CASP8 changes the state of BID [PMID 9727491, 9727492, 9873064, 11085743, 11114298, 12419244 and 8 more]; CASP3 [PMID 8700869, 9765224, 14673001, 15470142, 15936998, 16200196 and 6 more]; CHUK, IKBKB [PMID 9430227, 10795740, 10958661, 11429546, 11461927, 15218148 and 2 more]; IKBKG [PMID 9430227, 10795740, 10958661, 11429546, 11461927, 15218148 and 4 more].
CFLAR changes the state of FADD [PMID 7538908, 8521815, 9721089, 10894160, 11101870, 12620239 and 7 more]; FAS, FASLG [PMID 7538908, 8521815, 9721089, 11101870, 12912912, 19683492 and 1 more]; RIPK1 [PMID 7538908, 8521815, 10521396, 10969767, 11101870, 11734559 and 41 more].
Each of CLTC, EZR changes the state of CASP8, FADD, FAS, FASLG [PMID 11739735, 12832037, 16498403, 18635548].
EGF changes the state of BAD, RB1 [PMID 1313189, 7523573, 10200443, 10395296, 11031259, 11777929 and 5 more]; BAX [PMID 1313189, 7523573, 10200443, 10395296, 10438487, 11031259 and 8 more]; CTSD [PMID 1313189, 7523573, 10200443, 10395296, 10508159, 11031259 and 6 more]; KSR1 [PMID 1313189, 7523573, 9094715, 10200443, 10395296, 11031259 and 6 more]; MAP3K1 [PMID 1313189, 7523573, 7600581, 7600582, 7992057, 8910292 and 20 more]; MAPK10, MAPK8, MAPK9 [PMID 1313189, 7523573, 8878481, 9362518, 10200443, 10318845 and 29 more]; MAPK3 [PMID 1313189, 7523573, 10200443, 10395296, 11031259, 11350735 and 11 more]; PRKCD [PMID 1313189, 7523573, 10200443, 10395296, 11031259, 11350735 and 6 more]; PRKCZ [PMID 1313189, 7523573, 10200443, 10395296, 11031259, 11777929 and 6 more]; PRKRA [PMID 1313189, 7523573, 10200443, 10395296, 11031259, 11148216 and 6 more].
FADD changes the state of BID [PMID 9727491, 9727492, 19720122, 21362627, 23288922]; CASP3 [PMID 9765224, 12482751, 14673001, 15470142, 15572759, 15936998 and 4 more]; CHUK, IKBKB, IKBKG [PMID 9430227, 10795740, 10958661, 11429546, 11461927, 15218148 and 2 more]; SMPD1 [PMID 7523573, 7923351, 9321399, 10026132, 10187805, 10200443 and 1 more].
FAS changes the state of CASP8 [PMID 8681376, 9184224, 9311998, 9501089, 10783243, 10894160 and 7 more]; CHUK, IKBKB, IKBKG [PMID 9430227, 10795740, 10958661, 11429546, 11461927, 15218148 and 2 more]; FADD [PMID 9184224, 11739735, 16619028]; MAP2K7 [PMID 8974401, 9215629, 9362518, 9384583, 9564042, 9743501 and 2 more]; PIK3CA, PIK3CB, PIK3R1 [PMID 12668516, 16033886, 20153221]; SMPD1 [PMID 7523573, 7923351, 9321399, 10026132, 10187805, 10200443 and 1 more].
FASLG changes the state of CASP8 [PMID 8681376, 9184224, 9311998, 9501089, 10783243, 10894160 and 5 more]; CHUK, IKBKB, IKBKG [PMID 9430227, 10795740, 10958661, 11429546, 11461927, 15218148 and 2 more]; FADD [PMID 9184224, 11739735, 16619028]; MAP2K7 [PMID 8974401, 9215629, 9362518, 9384583, 9564042, 9743501 and 2 more]; PIK3CA, PIK3CB, PIK3R1 [PMID 12668516, 16033886, 20153221]; SMPD1 [PMID 7523573, 7923351, 9321399, 10026132, 10187805, 10200443 and 1 more].
GAB1 changes the state of ABI1 [PMID 1374684, 1381348, 1652056, 2466336, 2833705, 7543144 and 163 more]; ABI2, WASF1 [PMID 1374684, 1381348, 1652056, 2466336, 2833705, 7543144 and 151 more]; ADAP1 [PMID 1652056, 7982920, 8052307, 9029085, 9307042, 9593664 and 24 more]; AKT1 [PMID 1374684, 1381348, 1652056, 2466336, 2833705, 7543144 and 193 more]; AKT2 [PMID 1374684, 1381348, 1652056, 2466336, 2833705, 7543144 and 149 more]; AKT3 [PMID 1374684, 1381348, 1652056, 2466336, 2833705, 7543144 and 144 more]; APC, ARHGEF4 [PMID 1652056, 7982920, 8052307, 9029085, 9307042, 9593664 and 24 more]; ARAP3 [PMID 1652056, 7982920, 8052307, 9029085, 9307042, 9593664 and 24 more]; ARF6 [PMID 1652056, 7982920, 8052307, 9029085, 9307042, 9593664 and 27 more]; BRK1, CYFIP2, NCKAP1, WASF2 [PMID 1374684, 1381348, 1652056, 2466336, 2833705, 7543144 and 159 more]; BTK [PMID 1374684, 1381348, 1652056, 2466336, 2833705, 7543144 and 159 more]; CYTH1 [PMID 1652056, 7982920, 8052307, 9029085, 9072969, 9307042 and 25 more]; CYTH2 [PMID 1652056, 7982920, 8052307, 9029085, 9072969, 9307042 and 27 more]; CYTH3 [PMID 1652056, 7982920, 8052307, 9029085, 9072969, 9307042 and 28 more]; DOK1 [PMID 1652056, 7982920, 8052307, 9029085, 9307042, 9593664 and 25 more]; EPS8 [PMID 1652056, 7982920, 8052307, 9029085, 9307042, 9593664 and 29 more]; GSN [PMID 1652056, 7982920, 8052307, 8744948, 9029085, 9307042 and 24 more]; HRAS [PMID 1549362, 1652056, 2116237, 2121370, 2833817, 7637787 and 55 more]; ITK [PMID 1374684, 1381348, 1652056, 2466336, 2833705, 7543144 and 147 more]; MTOR [PMID 1652056, 7982920, 8052307, 9029085, 9307042, 9593664 and 27 more]; PDPK1 [PMID 1374684, 1381348, 1652056, 2466336, 2833705, 7543144 and 147 more]; PIK3CA [PMID 1375946, 1381348, 1652056, 1718989, 7499247, 7513258 and 70 more]; RAC1 [PMID 1374684, 1381348, 1652056, 2466336, 2833705, 7479768 and 354 more]; SGK1 [PMID 1652056, 7982920, 8052307, 9029085, 9307042, 9593664 and 25 more]; SOS1 [PMID 1374684, 1381348, 1652056, 2466336, 2833705, 7543144 and 167 more]; VAV2 [PMID 1374684, 1381348, 1652056, 2466336, 2833705, 7543144 and 155 more].
HRAS changes the state of ABI1 [PMID 1652056, 7982920, 8052307, 9029085, 9307042, 9593664 and 38 more]; ABI2, WASF1 [PMID 1652056, 7982920, 8052307, 9029085, 9307042, 9593664 and 25 more]; ADAP1 [PMID 1652056, 7982920, 8052307, 9029085, 9307042, 9593664 and 24 more]; AKT1 [PMID 1652056, 7637810, 7982920, 8052307, 8524413, 8617294 and 63 more]; AKT2, AKT3 [PMID 1652056, 7982920, 8052307, 9029085, 9307042, 9512493 and 24 more]; APC, ARHGEF4 [PMID 1652056, 7982920, 8052307, 9029085, 9307042, 9593664 and 24 more]; ARAP3 [PMID 1652056, 7982920, 8052307, 9029085, 9307042, 9593664 and 24 more]; ARF6 [PMID 1652056, 7982920, 8052307, 9029085, 9307042, 9593664 and 27 more]; BRK1, CYFIP2, NCKAP1 [PMID 1652056, 7982920, 8052307, 9029085, 9307042, 9593664 and 35 more]; BTK, ITK [PMID 1652056, 7982920, 8052307, 9029085, 9307042, 9326591 and 24 more]; CYTH1 [PMID 1652056, 7982920, 8052307, 9029085, 9072969, 9307042 and 25 more]; CYTH2 [PMID 1652056, 7982920, 8052307, 9029085, 9072969, 9307042 and 27 more]; CYTH3 [PMID 1652056, 7982920, 8052307, 9029085, 9072969, 9307042 and 28 more]; DOK1 [PMID 1652056, 7982920, 8052307, 9029085, 9307042, 9593664 and 25 more]; EPS8, SOS1 [PMID 1652056, 7982920, 8052307, 9029085, 9307042, 9593664 and 29 more]; GAB1 [PMID 1652056, 7982920, 8052307, 9029085, 9307042, 9593664 and 28 more]; GSN [PMID 1652056, 7982920, 8052307, 8744948, 9029085, 9307042 and 24 more]; MTOR [PMID 1652056, 7982920, 8052307, 9029085, 9307042, 9593664 and 27 more]; PDPK1 [PMID 1652056, 7982920, 8052307, 9029085, 9307042, 9593664 and 25 more]; PIK3CA [PMID 1375946, 1381348, 1652056, 1718989, 7499247, 7513258 and 55 more]; RAC1 [PMID 1652056, 7627555, 7982920, 8052307, 9029085, 9307042 and 67 more]; SGK1 [PMID 1652056, 7982920, 8052307, 9029085, 9307042, 9593664 and 25 more]; VAV2 [PMID 1652056, 7982920, 8052307, 9029085, 9307042, 9438848 and 25 more]; WASF2 [PMID 1652056, 7982920, 8052307, 9029085, 9307042, 9593664 and 34 more].
MAP2K6 changes the state of MAPK14 [PMID 7535770, 7592586, 7693711, 7839144, 7914033, 7997261 and 403 more].
MAP2K7 changes the state of MAPK8 [PMID 7839144, 8137421, 8878481, 9162092, 9312068, 9362518 and 250 more].
MAP3K1 changes the state of MAP2K7 [PMID 8974401, 9215629, 9312068, 9362518, 9384583, 9564042 and 10 more].
PDPK1 changes the state of AKT1 [PMID 7637810, 8524413, 8617294, 8978681, 9065430, 9094314 and 1405 more].
PIK3CA changes the state of ABI1 [PMID 1374684, 1381348, 1652056, 2466336, 2833705, 7543144 and 164 more]; ABI2, WASF1 [PMID 1374684, 1381348, 1652056, 2466336, 2833705, 7543144 and 152 more]; ADAP1 [PMID 1652056, 7982920, 8052307, 8744948, 9029085, 9307042 and 26 more]; AKT1 [PMID 1374684, 1381348, 1652056, 2466336, 2833705, 7543144 and 701 more]; AKT2 [PMID 1374684, 1381348, 1652056, 2466336, 2833705, 7543144 and 152 more]; AKT3 [PMID 1374684, 1381348, 1652056, 2466336, 2833705, 7543144 and 145 more]; APC, ARHGEF4 [PMID 1652056, 7982920, 8052307, 8744948, 9029085, 9307042 and 26 more]; ARAP3 [PMID 1652056, 7982920, 8052307, 8744948, 9029085, 9307042 and 26 more]; ARF6 [PMID 1652056, 7982920, 8052307, 8744948, 9029085, 9307042 and 40 more]; BRK1, CYFIP2, NCKAP1, WASF2 [PMID 1374684, 1381348, 1652056, 2466336, 2833705, 7543144 and 160 more]; BTK [PMID 1374684, 1381348, 1652056, 2466336, 2833705, 7543144 and 164 more]; CYTH1 [PMID 1652056, 7982920, 8052307, 8744948, 9029085, 9072969 and 27 more]; CYTH2 [PMID 1652056, 7982920, 8052307, 8744948, 9029085, 9072969 and 29 more]; CYTH3 [PMID 1652056, 7982920, 8052307, 8744948, 9029085, 9072969 and 30 more]; DOK1 [PMID 1652056, 7982920, 8052307, 8744948, 9029085, 9307042 and 27 more]; EPS8 [PMID 1652056, 7982920, 8052307, 8744948, 9029085, 9307042 and 31 more]; GAB1 [PMID 1374684, 1381348, 1652056, 2466336, 2833705, 7543144 and 148 more]; GSN [PMID 1652056, 7982920, 8052307, 8744948, 9029085, 9307042 and 25 more]; HRAS [PMID 1549362, 1652056, 2116237, 2121370, 2833817, 7637787 and 57 more]; ITK [PMID 1374684, 1381348, 1652056, 2466336, 2833705, 7543144 and 148 more]; MTOR [PMID 1652056, 7982920, 8052307, 8744948, 9029085, 9307042 and 29 more]; PDPK1 [PMID 1374684, 1381348, 1652056, 2466336, 2833705, 7543144 and 148 more]; RAC1 [PMID 1374684, 1381348, 1652056, 2466336, 2833705, 7543144 and 277 more]; SGK1 [PMID 1652056, 7982920, 8052307, 8744948, 9029085, 9307042 and 27 more]; SOS1 [PMID 1374684, 1381348, 1652056, 2466336, 2833705, 7543144 and 168 more]; VAV2 [PMID 1374684, 1381348, 1652056, 2466336, 2833705, 7543144 and 157 more].
PIK3CB changes the state of ABI1 [PMID 1374684, 1381348, 1652056, 2466336, 2833705, 7543144 and 163 more]; ABI2, WASF1 [PMID 1374684, 1381348, 1652056, 2466336, 2833705, 7543144 and 151 more]; ADAP1 [PMID 1652056, 7982920, 8052307, 9029085, 9307042, 9593664 and 24 more]; AKT1 [PMID 1374684, 1381348, 1652056, 2466336, 2833705, 7543144 and 185 more]; AKT2 [PMID 1374684, 1381348, 1652056, 2466336, 2833705, 7543144 and 149 more]; AKT3 [PMID 1374684, 1381348, 1652056, 2466336, 2833705, 7543144 and 144 more]; APC, ARHGEF4 [PMID 1652056, 7982920, 8052307, 9029085, 9307042, 9593664 and 24 more]; ARAP3 [PMID 1652056, 7982920, 8052307, 9029085, 9307042, 9593664 and 24 more]; ARF6 [PMID 1652056, 7982920, 8052307, 9029085, 9307042, 9593664 and 27 more]; BRK1, CYFIP2, NCKAP1, WASF2 [PMID 1374684, 1381348, 1652056, 2466336, 2833705, 7543144 and 159 more]; BTK [PMID 1374684, 1381348, 1652056, 2466336, 2833705, 7543144 and 159 more]; CYTH1 [PMID 1652056, 7982920, 8052307, 9029085, 9072969, 9307042 and 25 more]; CYTH2 [PMID 1652056, 7982920, 8052307, 9029085, 9072969, 9307042 and 27 more]; CYTH3 [PMID 1652056, 7982920, 8052307, 9029085, 9072969, 9307042 and 28 more]; DOK1 [PMID 1652056, 7982920, 8052307, 9029085, 9307042, 9593664 and 25 more]; EPS8 [PMID 1652056, 7982920, 8052307, 9029085, 9307042, 9593664 and 29 more]; GAB1 [PMID 1374684, 1381348, 1652056, 2466336, 2833705, 7543144 and 147 more]; GSN [PMID 1652056, 7982920, 8052307, 8744948, 9029085, 9307042 and 24 more]; HRAS [PMID 1549362, 1652056, 2116237, 2121370, 2833817, 7637787 and 55 more]; ITK [PMID 1374684, 1381348, 1652056, 2466336, 2833705, 7543144 and 147 more]; MTOR [PMID 1652056, 7982920, 8052307, 9029085, 9307042, 9593664 and 27 more]; PDPK1 [PMID 1374684, 1381348, 1652056, 2466336, 2833705, 7543144 and 147 more]; PIK3CA [PMID 1652056, 7982920, 8052307, 9029085, 9307042, 9593664 and 23 more]; RAC1 [PMID 1374684, 1381348, 1652056, 2466336, 2833705, 7543144 and 194 more]; SGK1 [PMID 1652056, 7982920, 8052307, 9029085, 9307042, 9593664 and 25 more]; SOS1 [PMID 1374684, 1381348, 1652056, 2466336, 2833705, 7543144 and 167 more]; VAV2 [PMID 1374684, 1381348, 1652056, 2466336, 2833705, 7543144 and 155 more].
PIK3R1 changes the state of ABI1 [PMID 1372019, 1374684, 1381348, 1652056, 2466336, 2833705 and 169 more]; ABI2, WASF1 [PMID 1372019, 1374684, 1381348, 1652056, 2466336, 2833705 and 157 more]; ADAP1 [PMID 1652056, 7982920, 8052307, 8744948, 9029085, 9307042 and 26 more]; AKT1 [PMID 1372019, 1374684, 1381348, 1652056, 2466336, 2833705 and 1447 more]; AKT2 [PMID 1372019, 1374684, 1381348, 1652056, 2466336, 2833705 and 157 more]; AKT3 [PMID 1372019, 1374684, 1381348, 1652056, 2466336, 2833705 and 150 more]; APC, ARHGEF4 [PMID 1652056, 7982920, 8052307, 8744948, 9029085, 9307042 and 26 more]; ARAP3 [PMID 1652056, 7982920, 8052307, 8744948, 9029085, 9307042 and 26 more]; ARF6 [PMID 1652056, 7982920, 8052307, 8744948, 9029085, 9307042 and 40 more]; BRK1, CYFIP2, NCKAP1, WASF2 [PMID 1372019, 1374684, 1381348, 1652056, 2466336, 2833705 and 165 more]; BTK [PMID 1372019, 1374684, 1381348, 1652056, 2466336, 2833705 and 169 more]; CYTH1 [PMID 1652056, 7982920, 8052307, 8744948, 9029085, 9072969 and 27 more]; CYTH2 [PMID 1652056, 7982920, 8052307, 8744948, 9029085, 9072969 and 29 more]; CYTH3 [PMID 1652056, 7982920, 8052307, 8744948, 9029085, 9072969 and 30 more]; DOK1 [PMID 1652056, 7982920, 8052307, 8744948, 9029085, 9307042 and 27 more]; EPS8 [PMID 1652056, 7982920, 8052307, 8744948, 9029085, 9307042 and 31 more]; GAB1 [PMID 1372019, 1374684, 1381348, 1652056, 2466336, 2833705 and 153 more]; GSN, PIK3CA [PMID 1652056, 7982920, 8052307, 8744948, 9029085, 9307042 and 25 more]; HRAS [PMID 1549362, 1652056, 2116237, 2121370, 2833817, 7637787 and 57 more]; ITK [PMID 1372019, 1374684, 1381348, 1652056, 2466336, 2833705 and 153 more]; MTOR [PMID 1652056, 7982920, 8052307, 8744948, 9029085, 9307042 and 29 more]; PDPK1 [PMID 1372019, 1374684, 1381348, 1652056, 2466336, 2833705 and 153 more]; RAC1 [PMID 1372019, 1374684, 1381348, 1652056, 2466336, 2833705 and 351 more]; SGK1 [PMID 1652056, 7982920, 8052307, 8744948, 9029085, 9307042 and 27 more]; SOS1 [PMID 1372019, 1374684, 1381348, 1652056, 2466336, 2833705 and 173 more]; VAV2 [PMID 1372019, 1374684, 1381348, 1652056, 2466336, 2833705 and 162 more].
PRKCD changes the state of CASP3 [PMID 9765224, 9989825, 10936186, 12672908, 14505808, 14673001 and 40 more].
PTPN13 changes the state of FAS [PMID 7536343, 12724420].
RAC1 changes the state of MAPK10 [PMID 8878481, 9362518, 10318845, 10748139, 11279271, 11389443 and 19 more]; MAPK8 [PMID 7600581, 7600582, 7652575, 8805275, 8878481, 8910292 and 50 more]; MAPK9 [PMID 8878481, 9362518, 10318845, 10748139, 11279271, 11389443 and 20 more].
RIPK1 changes the state of CHUK, IKBKB [PMID 8638164, 9008162, 9430227, 9689078, 10094049, 10606001 and 31 more]; IKBKG [PMID 8638164, 9008162, 9430227, 9689078, 10094049, 10606001 and 29 more].
SMPD1 changes the state of BAD, RB1 [PMID 1313189, 7523573, 10200443, 11031259, 11777929, 16636669]; BAX [PMID 1313189, 7523573, 10200443, 10438487, 11031259, 11777929 and 2 more]; CTSD [PMID 1313189, 7523573, 10200443, 10508159, 11031259, 11777929 and 1 more]; KSR1 [PMID 1313189, 7523573, 9094715, 10200443, 11031259, 11777929 and 1 more]; MAP3K1 [PMID 1313189, 7523573, 7600581, 7600582, 7992057, 8910292 and 15 more]; MAPK10, MAPK8, MAPK9 [PMID 1313189, 7523573, 8878481, 9362518, 10200443, 10318845 and 24 more]; MAPK3 [PMID 1313189, 7523573, 10200443, 11031259, 11350735, 11777929 and 1 more]; PRKCD [PMID 1313189, 7523573, 7935392, 8319594, 10200443, 10330161 and 9 more]; PRKCZ [PMID 1313189, 7523573, 10200443, 11031259, 11777929, 15901738 and 1 more]; PRKRA [PMID 1313189, 7523573, 10200443, 11031259, 11148216, 11777929 and 1 more].
SMPD2 changes the state of BAD, RB1 [PMID 1313189, 7523573, 10200443, 11031259, 11777929, 16636669]; BAX [PMID 1313189, 7523573, 10200443, 10438487, 11031259, 11777929 and 2 more]; CTSD [PMID 1313189, 7523573, 10200443, 10508159, 11031259, 11777929 and 1 more]; KSR1 [PMID 1313189, 7523573, 9094715, 10200443, 11031259, 11777929 and 1 more]; MAP3K1 [PMID 1313189, 7523573, 7600581, 7600582, 7992057, 8910292 and 15 more]; MAPK10, MAPK8, MAPK9 [PMID 1313189, 7523573, 8878481, 9362518, 10200443, 10318845 and 24 more]; MAPK3, PRKCD [PMID 1313189, 7523573, 10200443, 11031259, 11350735, 11777929 and 1 more]; PRKCZ [PMID 1313189, 7523573, 10200443, 11031259, 11777929, 15901738 and 1 more]; PRKRA [PMID 1313189, 7523573, 10200443, 11031259, 11148216, 11777929 and 1 more].
SOS1 changes the state of ABI1, BRK1, CYFIP2, NCKAP1, WASF2 [PMID 1374684, 1381348, 1652056, 2466336, 2833705, 7543144 and 159 more]; ABI2, WASF1 [PMID 1374684, 1381348, 1652056, 2466336, 2833705, 7543144 and 151 more]; ADAP1 [PMID 1652056, 7982920, 8052307, 9029085, 9307042, 9593664 and 24 more]; AKT1 [PMID 1374684, 1381348, 1652056, 2466336, 2833705, 7543144 and 193 more]; AKT2 [PMID 1374684, 1381348, 1652056, 2466336, 2833705, 7543144 and 149 more]; AKT3 [PMID 1374684, 1381348, 1652056, 2466336, 2833705, 7543144 and 144 more]; APC, ARHGEF4 [PMID 1652056, 7982920, 8052307, 9029085, 9307042, 9593664 and 24 more]; ARAP3 [PMID 1652056, 7982920, 8052307, 9029085, 9307042, 9593664 and 24 more]; ARF6 [PMID 1652056, 7982920, 8052307, 9029085, 9307042, 9593664 and 27 more]; BTK [PMID 1374684, 1381348, 1652056, 2466336, 2833705, 7518558 and 152 more]; CYTH1 [PMID 1652056, 7982920, 8052307, 9029085, 9072969, 9307042 and 25 more]; CYTH2 [PMID 1652056, 7982920, 8052307, 9029085, 9072969, 9307042 and 27 more]; CYTH3 [PMID 1652056, 7982920, 8052307, 9029085, 9072969, 9307042 and 28 more]; DOK1 [PMID 1652056, 7982920, 8052307, 9029085, 9307042, 9593664 and 26 more]; GAB1 [PMID 1374684, 1381348, 1652056, 2466336, 2833705, 7543144 and 147 more]; GSN [PMID 1652056, 7982920, 8052307, 8744948, 9029085, 9307042 and 24 more]; HRAS [PMID 1371879, 1377053, 1379346, 1460037, 1532814, 1549362 and 261 more]; ITK [PMID 1652056, 7518558, 7982920, 8052307, 8629002, 8630736 and 29 more]; MTOR [PMID 1614535, 1652056, 7982920, 8052307, 9029085, 9307042 and 30 more]; PDPK1 [PMID 1374684, 1381348, 1652056, 2466336, 2833705, 7543144 and 146 more]; PIK3CA [PMID 1375946, 1381348, 1652056, 1718989, 7499247, 7513258 and 55 more]; RAC1 [PMID 1374684, 1381348, 1652056, 2466336, 2833705, 7479768 and 369 more]; SGK1 [PMID 1652056, 7982920, 8052307, 9029085, 9307042, 9593664 and 25 more]; VAV2 [PMID 1374684, 1381348, 1652056, 2466336, 2833705, 7543144 and 145 more].
SRC changes the state of ABI1 [PMID 1374684, 1381348, 1652056, 2466336, 2833705, 7543144 and 163 more]; ABI2 [PMID 1374684, 1381348, 1652056, 2466336, 2833705, 7543144 and 151 more]; ADAP1 [PMID 1652056, 7982920, 8052307, 9029085, 9307042, 9593664 and 24 more]; AKT1 [PMID 1374684, 1381348, 1652056, 2466336, 2833705, 7543144 and 192 more]; AKT2 [PMID 1374684, 1381348, 1652056, 2466336, 2833705, 7543144 and 152 more]; AKT3 [PMID 1374684, 1381348, 1652056, 2466336, 2833705, 7543144 and 147 more]; APC [PMID 1652056, 7982920, 8052307, 9029085, 9307042, 9593664 and 24 more]; ARAP3 [PMID 1652056, 7982920, 8052307, 9029085, 9307042, 9593664 and 24 more]; ARF6 [PMID 1652056, 7982920, 8052307, 9029085, 9307042, 9417041 and 39 more]; ARHGEF4 [PMID 1652056, 7982920, 8052307, 9029085, 9307042, 9593664 and 25 more]; BRK1, CYFIP2, NCKAP1, WASF2 [PMID 1374684, 1381348, 1652056, 2466336, 2833705, 7543144 and 159 more]; BTK [PMID 1374684, 1381348, 1652056, 2466336, 2833705, 7543144 and 159 more]; CYTH1 [PMID 1652056, 7982920, 8052307, 9029085, 9072969, 9307042 and 25 more]; CYTH2 [PMID 1652056, 7982920, 8052307, 9029085, 9072969, 9307042 and 27 more]; CYTH3 [PMID 1652056, 7982920, 8052307, 9029085, 9072969, 9307042 and 28 more]; DOK1 [PMID 1652056, 7982920, 8052307, 9029085, 9307042, 9593664 and 47 more]; EPS8 [PMID 1652056, 7982920, 8052307, 9029085, 9307042, 9593664 and 52 more]; GAB1 [PMID 1374684, 1381348, 1652056, 2466336, 2833705, 7543144 and 202 more]; GSN [PMID 1652056, 7982920, 8052307, 8744948, 9029085, 9307042 and 27 more]; HRAS [PMID 1379346, 1549362, 1604323, 1652056, 1708307, 2116237 and 169 more]; ITK [PMID 1374684, 1381348, 1652056, 2466336, 2833705, 7543144 and 147 more]; MTOR [PMID 1652056, 7982920, 8052307, 9029085, 9307042, 9593664 and 27 more]; PDPK1 [PMID 1374684, 1381348, 1652056, 2466336, 2833705, 7543144 and 154 more]; PIK3CA [PMID 1652056, 7982920, 8052307, 9029085, 9307042, 9593664 and 35 more]; PIK3CB [PMID 12668516, 16033886, 20153221]; PIK3R1 [PMID 12668516, 14699157, 15556934, 16033886, 16170364, 20153221]; RAC1 [PMID 1374684, 1381348, 1652056, 2466336, 2833705, 7479768 and 323 more]; SGK1 [PMID 1652056, 7982920, 8052307, 9029085, 9307042, 9593664 and 25 more]; SOS1 [PMID 1374684, 1381348, 1652056, 2466336, 2833705, 7543144 and 167 more]; VAV2 [PMID 1374684, 1381348, 1652056, 2466336, 2833705, 7543144 and 164 more].
SRC changes the state of WASF1 [PMID 1374684, 1381348, 1652056, 2466336, 2833705, 7543144 and 152 more].
SYK changes the state of PIK3CA, PIK3R1 [PMID 1375946, 1381348, 1718989, 7499247, 7513258, 7528218 and 40 more]; PIK3CB [PMID 12668516, 16033886, 20153221].
Each of FAS, FASLG controls phosphorylation of MAP2K6 [PMID 8663074, 8974401, 9362518, 9564042, 9639556, 9774977 and 13 more].
MAP2K6 controls phosphorylation of MAPK11 [PMID 7535770, 7592586, 7693711, 8622669, 8633070, 8636072 and 35 more]; MAPK14 [PMID 7535770, 7592586, 7693711, 7839144, 7914033, 7997261 and 403 more].
MAP2K7 controls phosphorylation of MAPK10 [PMID 8878481, 9162092, 9362518, 10318845, 10748139, 11062067 and 53 more]; MAPK8 [PMID 7839144, 8137421, 8878481, 9162092, 9312068, 9362518 and 249 more]; MAPK9 [PMID 8878481, 9162092, 9362518, 10318845, 10748139, 11062067 and 94 more].
MAP3K1 controls phosphorylation of MAP2K6 [PMID 8663074, 8974401, 9362518, 9564042, 9639556, 9774977 and 14 more]; MAPK11 [PMID 7592586, 8636072, 8798750, 9169478, 9362518, 10066828 and 12 more]; MAPK14 [PMID 7592586, 7693711, 7839144, 7914033, 7997261, 8622669 and 34 more].
PDPK1 controls phosphorylation of AKT1 [PMID 7637810, 8524413, 8617294, 8978681, 9065430, 9094314 and 1399 more].
RAC1 controls phosphorylation of MAPK10 [PMID 8878481, 9362518, 10318845, 10748139, 11279271, 11389443 and 19 more]; MAPK11, MAPK14 [PMID 7592586, 8636072, 8798750, 9169478, 9362518, 10066828 and 12 more]; MAPK8 [PMID 7600581, 7600582, 7652575, 8805275, 8878481, 8910292 and 50 more]; MAPK9 [PMID 8878481, 9362518, 10318845, 10748139, 11279271, 11389443 and 20 more].
SYK controls phosphorylation of MAPK11, MAPK14 [PMID 7592586, 8636072, 8798750, 9169478, 9362518, 10066828 and 12 more].
Each of CLTC, EZR controls transport of CASP8, FADD [PMID 11739735, 12832037, 16498403, 18635548].
PDPK1 controls transport of AKT1 [PMID 8524413, 8617294, 8978681, 9065430, 9094314, 9108028 and 28 more].
PTPN13 controls transport of FAS [PMID 7536343, 12724420].
EGF catalyses a step that precedes the step catalysed by SMPD1 [PMID 1313189, 7523573, 10200443, 10395296, 11031259, 11777929 and 6 more].
SMPD1 catalyses a step that precedes the step catalysed by EGF [PMID 1313189, 7523573, 10200443, 10395296, 11031259, 11777929 and 6 more]; SMPD2 [PMID 1313189, 7523573, 10200443, 11031259, 11777929, 15271800 and 1 more].
SMPD2 catalyses a step that precedes the step catalysed by SMPD1 [PMID 1313189, 7523573, 10200443, 11031259, 11777929, 15271800 and 1 more].
EGF controls production of Ceramide [PMID 1313189, 7523573, 10200443, 10395296, 11031259, 11777929 and 5 more].
Each of SMPD1, SMPD2 controls production of Ceramide [PMID 1313189, 7523573, 10200443, 11031259, 11777929, 16636669].
Found in complexes with one another: CASP10, CFLAR, FADD, FAS, FASLG [PMID 9501089, 11717445, 15383280, 16200196, 17952061, 18635548 and 1 more].
Found in complexes with one another: CASP8, CFLAR, FADD, FAS, FASLG [PMID 9326610, 9501089, 11717445, 14681455, 15383280, 15746428 and 5 more].
Found in complexes with one another: FADD, FAS, FASLG, RIPK1 [PMID 14681455, 20038679, 22274400].
Found in complexes with one another: FAS, FASLG, SRC, SYK.
Found in complexes with one another: BTK, FAS, FASLG.
Found in complexes with one another: FAIM2, FAS.
Found in complexes with one another: CHUK, IKBKB, IKBKG [PMID 9346485, 9751059, 9751060, 10893415, 11057907, 11971985 and 10 more].
Found in complexes with one another: PIK3CA, PIK3R1 [PMID 10372961, 10508235, 11114738, 13678960, 14681455, 15689573 and 7 more].
Found in complexes with one another: PIK3CB, PIK3R1 [PMID 10372961, 10508235, 11114738, 13678960, 14681455, 15689573 and 7 more].

Genes (75): ABI1, ABI2, ADAP1, AKT1, AKT2, AKT3, APC, ARAP3, ARF6, ARHGEF4, BAD, BAX, BID, BIRC2, BIRC3, BRK1, BTK, CASP10, CASP3, CASP8, CFLAR, CHUK, CLTC, CTSD, CYFIP2, CYTH1, CYTH2, CYTH3, DOK1, EGF, EPS8, EZR, FADD, FAIM2, FAS, FASLG, GAB1, GSN, HRAS, IKBKB, IKBKG, ITK, KSR1, MAP2K6, MAP2K7, MAP3K1, MAPK10, MAPK11, MAPK14, MAPK3, MAPK8, MAPK9, MTOR, NCKAP1, PDPK1, PIK3CA, PIK3CB, PIK3R1, PRKCD, PRKCZ, PRKRA, PTPN13, RAC1, RB1, RFC1, RIPK1, SGK1, SMPD1, SMPD2, SOS1, SRC, SYK, VAV2, WASF1, WASF2
Small molecules (3): Ca ++; Ceramide; GTP